MBD3 (methyl-CpG binding domain protein 3)
Signalling relations curated in SPIKE. Organism: Homo sapiens.

Member of: Mi-2/NuRD (complex)
Interacts with: MTA2 (IP) [PMID 12124384]; HDAC1 (IP) [PMID 12124384]; SPEN (IP) [PMID 16713569]